SLA2 (Src-like-adaptor 2)
Signalling relations curated in SPIKE. Organism: Homo sapiens.

Interacts with: ZAP70 [PMID 11891219]; CD247 [PMID 11891219]; ERBB2 [PMID 16273093]; CBL [PMID 11696592]